CD46: pathway-derived functional interactions
Reactome functional interaction network. Organism: Homo sapiens.

CD46 is acted on by [expression control] STAT3.
CD46 is functionally linked, without direction, to [same complex, shared input] C3, C4A, C4B, CFI.